Pathway: heme A biosynthesis
Organism: Rhodospirillum centenum (strain ATCC 51521 / SW)

Class: Porphyrin-containing compound metabolism

Sub-pathway: heme A from heme O
Step 1 of 1: Heme A synthase, gene ctaA (RC1_2704), UniProt B6IUZ7, EC 1.17.99.9
  Fe(II)-heme o + 2 A + H2O => Fe(II)-heme a + 2 AH2 [RHEA:63388]
  Cofactors: heme b
  Location: Cell membrane; Multi-pass membrane protein
  Evidence for the pathway: by sequence model
